gold chloride
Mus musculus, Comparative Toxicogenomics Database, MeSH C038016

Interactions in context:
- gold chloride inhibits the reaction [Lipopolysaccharides results in increased activity of CHUK protein] (PMID 10820281)
